Reaction: H+ + NADPH + O2 + 17alpha-Hydroxypregnenolone <-> H2O + NADP+ + 17alpha,21-Dihydroxypregnenolone (SABIO-RK)